1,8-dinitropyrene
Cricetulus griseus, Comparative Toxicogenomics Database, MeSH C033310

1,8-dinitropyrene results in increased mutagenesis of gene:
- HPRT1 (PMID 2385180)
